Estrogen Receptor-alpha 36 Mediates the Anti-apoptotic Effect of Estradiol in Triple Negative Breast Cancer Cells via a Membrane-Associated Mechanism
Estrogen Receptor-alpha 36 Mediates the Anti-apoptotic Effect of Estradiol in Triple Negative Breast Cancer Cells via a Membrane-Associated Mechanism. Reyhaan A. Chaudhri, et al. Biochim Biophys Acta. ;1843(11):2796-2806. PMC4296672, FIGURE 7

E2signaling through membrane-associated ERα36 activates two pathways, mediating the proliferative effect through a G-protein-PLC-PKC specific pathway and the anti-apoptotic effect through PLD-LPAPI3K specific pathway. Cross-talk can occur between these pathways as PLD can activate PKC via DAG and calcium-dependent PKC can also mediate anti-apoptosis.

Text mining of the figure suggests these Homo sapiens genes: LPA, LPAR1, LPAR3, PC
